CGP 57380
Rattus norvegicus, Comparative Toxicogenomics Database, MeSH C466997

Interactions in context:
- CGP 57380 inhibits the reaction [Phenylephrine results in increased phosphorylation of EIF4E protein] (PMID 15757502)
